A KEGG ortholog group

Reactions catalysed
- 2-Hydroxyethanesulfonate <=> Acetaldehyde + Sulfite (R12763)

Pathways
- Taurine and hypotaurine metabolism (map00430)
- Metabolic pathways (map01100)

Name of this ortholog: isethionate sulfite-lyase activating enzyme
KEGG ortholog K25262
Symbol: islB

Cross-references
- COG: COG1180 COG1145

References
- Xing M et al. Radical-mediated C-S bond cleavage in C2 sulfonate degradation by anaerobic bacteria. Nat Commun 10:1609 (2019) PMID:30962433
